2-hydroxy-3-carboxy-6-methoxy-hexa-2,4-dienoate (cpd31923) in ModelSEED biochemistry

formula C8H6O7, charge -2, mass 214.131; SMILES COC(=O)/C=C/C(C(=O)[O-])=C(\O)C(=O)[O-]; InChIKey XFDVSYHDHRDPLP-WJPDYIDTSA-L

MetaCyc CPD-19408

Formed in:
- O2 + 2,3-dihydroxy-4-anisate => H+ + 2-hydroxy-3-carboxy-6-methoxy-hexa-2,4-dienoate (rxn42481)
Consumed in:
- H+ + 2-hydroxy-3-carboxy-6-methoxy-hexa-2,4-dienoate => CO2 + 2-hydroxy-6-methoxy-hexa-2,4-dienoate (rxn45714, EC 4.1.1.M8)